Pcdh10 (MGI:MGI:1338042)
GO-CAM causal activity model. Organism: Mus musculus.

Annotated activities:
- Pcdh10 acts causally upstream of or within cell adhesion [direct assay: PMID 9920663]
- Pcdh10 acts causally upstream of or within homophilic cell-cell adhesion [direct assay: PMID 9920663]
Other statements:
- Pcdh10 (located in plasma membrane) [sequence similarity: PMID 9920663]